CELF1: pathway-derived functional interactions
Reactome functional interaction network. Organism: Homo sapiens.

CELF1 is acted on by [expression control] CEBPB.